Regulated entity: RELA
Type: protein
Organism: Homo sapiens
Identifier: Q04206
Protein name: Transcription factor p65

Curated causal relations that act on it:
PCSK7 (Proprotein convertase subtilisin/kexin type 7) up-regulates RELA (indirect).
  Evidence (PMID 14767066; Mus musculus, C2C12 cell, myoblast, muscle, skeletal muscle): Treatment with sb203580 significantly reduced this cooperation, consistent with the idea that p38 indirectly stimulates the transactivating activity of p65 through a mechanism involving cbp.

CBP/p300 (complex: EP300, CREBBP) up-regulates RELA by acetylation.
  Evidence (PMID 16382138; Homo sapiens): Rela is also acetylated at several sites by p300 and cbp

CREBBP (Histone lysine acetyltransferase CREBBP) up-regulates RELA by acetylation; acting in CBP/p300.
  Evidence (PMID 16382138; Homo sapiens): Rela is also acetylated at several sites by p300 and cbp

EP300 (Histone acetyltransferase p300) up-regulates the activity of RELA by acetylation at Lys310 (KRTYETFkSIMKKSP).
  Evidence (PMID 15152190; Homo sapiens, NCI-H460 cell): Using acetylation assays, p300 was found to effectively acetylate RelA/p65 across the amino-acid region containing 1–317

EP300 (Histone acetyltransferase p300) up-regulates RELA by acetylation; acting in CBP/p300.
  Evidence (PMID 16382138; Homo sapiens): Rela is also acetylated at several sites by p300 and cbp

MIIP (Migration and invasion-inhibitory protein) up-regulates the activity of RELA by binding.
  Evidence (PMID 29038521; Homo sapiens, HCT-116 cell; done): Here, we show that EGF stimulation induces PKCε-dependent phosphorylation of migration and invasion inhibitory protein (MIIP) at Ser303; this phosphorylation promotes the interaction between MIIP and RelA in the nucleus, by which MIIP prevents histone deacetylase 6 (HDAC6)-mediated RelA deacetylation, and thus enhances transcriptional activity of RelA and facilitates tumor metastasis.

NFKB1 (Nuclear factor NF-kappa-B p105 subunit) up-regulates the activity of RELA by binding.
  Evidence (PMID 9450761; Homo sapiens): Here we report the crystal structure at 2.9 a resolution of the p50/p65 heterodimer bound to the kappab dna

NFKBIA (NF-kappa-B inhibitor alpha) up-regulates the activity of RELA by binding; target in NfKb-p65/p50.
  Evidence (PMID 1340770; Homo sapiens): Nf-kappa b is an inducible transcription factor comprised of a 50-kd (p50) and a 65-kd (p65) subunit. Induction of nf-kappa b activity, which is a critical event in many signal transduction pathways, involves release from a cytoplasmic inhibitory protein, i kappa b, followed by translocation of the active transcription factor complex into the nucleus. we demonstrate by in vitro and in vivo methods that the recently cloned i kappa b/mad-3 interacts with both the p50 and p65 subunits of nf-kappa b.

PPP4C (Serine/threonine-protein phosphatase 4 catalytic subunit) up-regulates the activity of RELA by dephosphorylation at Thr435 (PTQAGEGtLSEALLQ).
  Evidence (PMID 15073167; Homo sapiens): Suppression of MEK/ERK signaling pathway enhances cisplatin-induced NF-kappaB activation by protein phosphatase 4-mediated NF-kappaB p65 Thr dephosphorylation

NSD1 (Histone-lysine N-methyltransferase, H3 lysine-36 specific) up-regulates RELA by methylation at Lys221 (LLCDKVQkEDIEVYF), Lys218 (EIFLLCDkVQKEDIE); target in NfKb-p65/p50.
  Evidence (PMID 20080798; Homo sapiens): Fbxl11 and nsd1 have opposite effects on nf-kb; both bind to p65 subunit after activation of nf-kb. / nsd1 activates nf-kb and reverses the inhibitory effect of fbxl11 / these data confirm that fbxl11 and nsd1 constitute an enzyme pair that methylates and demethylates p65 on k218 and 221 in response to cytokine stimulation.

BTK (Tyrosine-protein kinase BTK) up-regulates the activity of RELA by phosphorylation.
  Evidence (PMID 26018652; Homo sapiens): Btk induces the phosphorylation of NF-κB p65 which can be induced by the expression of inflammation cytokines [ ]. Btk induces the phosphorylation of NF-κB p65 which can be induced by the expression of inflammation cytokines [ xref ].

CHEK1 (Serine/threonine-protein kinase Chk1) up-regulates the activity of RELA by phosphorylation at Thr505 (EAITRLVtGAQRPPD).
  Evidence (PMID 15775976; Homo sapiens): Here we demonstrate that ARF induces the ATR- and Chk1-dependent phosphorylation of the RelA transactivation domain at threonine 505, a site required for ARF-dependent repression of RelA transcriptional activity.

CHUK (Inhibitor of nuclear factor kappa-B kinase subunit alpha) up-regulates the activity of RELA by phosphorylation at Ser536 (SGDEDFSsIADMDFS); acting in IKK-complex; target in NfKb-p65/p50.
  Evidence (PMID 15611276; Homo sapiens, monocyte): Our data suggest that the stimulation of nfkb by akt is dependent on the phosphorylation of p65 at s534, mediated by ikk (ikb kinase) alfa and beta.
  Evidence (PMID 15489227; Homo sapiens, HEK-293 cell, HeLa cell): Chromatographic fractionation of cell extracts allowed the identification of two distinct enzymatic activities phosphorylating ser-536. Peak 1 represents an unknown kinase, whereas peak 2 contained ikkalpha, ikkbeta, ikkepsilon, and tbk1. collectively, our results provide evidence for at least five kinases that converge on ser-536 of p65 and a novel function for this phosphorylation site in the recruitment of components of the basal transcriptional machinery to the interleukin-8 promoter.
  Evidence (PMID 10521409; Homo sapiens, HeLa cell): Our data suggest that the stimulation of nfkb by akt is dependent on the phosphorylation of p65 at s534, mediated by ikk (ikb kinase) alfa and beta.

CSN1S1 (Alpha-S1-casein) up-regulates RELA by phosphorylation at Ser529 (GLPNGLLsGDEDFSS).
  Evidence (PMID 21232017; Homo sapiens): Phosphorylation of serine 529 of p65 is mediated by casein kinase ii, but is prevented in nonstimulated cells by the interaction with ikba

CSNK1A1 (Casein kinase I isoform alpha) up-regulates the activity of RELA by phosphorylation at Ser316 (FKSIMKKsPFSGPTD).
  Evidence (PMID 26082493; in vitro): These data strongly suggested that CKI phosphorylated Ser-316 of p65. Our data suggested that phosphorylation of p65 on Ser-316 controls the activity and function of NF-κB. Importantly, we found that phosphorylation at the novel Ser-316 site and other two known phosphorylation sites, Ser-529 and Ser-536, either individually or cooperatively, regulated distinct groups of NF-κB-dependent genes, suggesting the unique role of each individual phosphorylation site on NF-κB-dependent gene regulation.

CSNK2A1 (Casein kinase II subunit alpha) up-regulates the activity of RELA by phosphorylation at Ser543 (SIADMDFsALLSQIS), Ser529 (GLPNGLLsGDEDFSS).
  Evidence (PMID 10938077; Homo sapiens): We demonstrate that casein kinase II (CKII) interacts with p65 in vivo and can phosphorylate p65 at serine 529 in vitro. A CKII inhibitor (PD144795) inhibited TNFalpha-induced p65 phosphorylation in vivo. Furthermore, our results indicate that the association between IkappaBalpha and p65 inhibits p65 phosphorylation by CKII and that degradation of IkappaBalpha allows CKII to phosphorylate p65 to increase NF-kappaB transactivation potential.
  Evidence (PMID 10938077; Homo sapiens): Tumor necrosis factor alpha-induced phosphorylation of RelA/p65 on Ser529 is controlled by casein kinase II. Furthermore, our results indicate that the association between IkappaBalpha and p65 inhibits p65 phosphorylation by CKII and that degradation of IkappaBalpha allows CKII to phosphorylate p65 to increase NF-kappaB transactivation potential.

GSK3A (Glycogen synthase kinase-3 alpha) up-regulates the activity of RELA by phosphorylation at Thr254 (RQVAIVFRtPPYADPS).
  Evidence (PMID 22761446; Mus musculus, chondrocyte): Redundant functions of GSK-3_ and GSK-3_ through phosphorylation of RelA at Thr-254 play a crucial role in early stages of chondrocyte differentiation

GSK3B (Glycogen synthase kinase-3 beta) up-regulates the activity of RELA by phosphorylation at Thr254 (RQVAIVFRtPPYADPS).
  Evidence (PMID 22761446; Mus musculus, chondrocyte): Redundant functions of GSK-3_ and GSK-3_ through phosphorylation of RelA at Thr-254 play a crucial role in early stages of chondrocyte differentiation

GSK3B (Glycogen synthase kinase-3 beta) up-regulates RELA by phosphorylation at Ser468 (AVFTDLAsVDNSEFQ); target in NfKb-p65/p50.
  Evidence (PMID 17183360; Homo sapiens): Rela is phosphorylated at: ser276 by the catalytic subunit of protein kinase a (pkac), msk1 and msk2; at ser311 by the atypical pkczeta; at ser468 by ikkbeta, ikkepsilon and glycogen-synthase kinase-3beta (gsk3beta); at ser529 by ck2; and at ser536 by ikkbeta, ikkalfa, ikkepsilon, nf-kb activating kinase (nak, also known as tank-binding kinase-1 tbk1)) and rsk1 (also known as p90 ribosomal protein s6 kinase (p90s6k) .
  Evidence (PMID 16407239; Homo sapiens, T-lymphocyte): Rela is phosphorylated at: ser276 by the catalytic subunit of protein kinase a (pkac), msk1 and msk2; at ser311 by the atypical pkczeta; at ser468 by ikkbeta, ikkepsilon and glycogen-synthase kinase-3beta (gsk3beta); at ser529 by ck2; and at ser536 by ikkbeta, ikkalfa, ikkepsilon, nf-kb activating kinase (nak, also known as tank-binding kinase-1 tbk1)) and rsk1 (also known as p90 ribosomal protein s6 kinase (p90s6k) .

IKBKB (Inhibitor of nuclear factor kappa-B kinase subunit beta) up-regulates the activity of RELA by phosphorylation at Ser468 (AVFTDLAsVDNSEFQ), Ser536 (SGDEDFSsIADMDFS); target in NfKb-p65/p50.
  Evidence (PMID 16046471; Homo sapiens, breast cancer cell, T-lymphocyte): Rela is phosphorylated at ser536 by ikkbeta, ikkalfa, ikkepsilon, nf-kb activating kinase (nak, also known as tank-binding kinase-1 tbk1) and rsk1 (also known as p90 ribosomal protein s6 kinase (p90s6k). We now present evidence that suggests that the upstream kinase ikkbeta plays an important role in tax-induced p53 inhibition through phosphorylation of p65/rela at ser-536. Ikkbeta plays an important role in tax-induced p53 inhibition through phosphorylation of p65/rela at ser-536.
  Evidence (PMID 15489227; Homo sapiens, HEK-293 cell): Chromatographic fractionation of cell extracts allowed the identification of two distinct enzymatic activities phosphorylating ser-536. Peak 1 represents an unknown kinase, whereas peak 2 contained ikkalpha, ikkbeta, ikkepsilon, and tbk1. collectively, our results provide evidence for at least five kinases that converge on ser-536 of p65 and a novel function for this phosphorylation site in the recruitment of components of the basal transcriptional machinery to the interleukin-8 promoter.

IKBKE (Inhibitor of nuclear factor kappa-B kinase subunit epsilon) up-regulates RELA by phosphorylation at Ser536 (SGDEDFSsIADMDFS), Ser468 (AVFTDLAsVDNSEFQ); target in NfKb-p65/p50.
  Evidence (PMID 15489227; Homo sapiens): Overexpressed ikkepsilon and tbk1 phosphorylate ser-536 in vivo and in vitro.

IKBKG (NF-kappa-B essential modulator) up-regulates the activity of RELA by phosphorylation at Ser536 (SGDEDFSsIADMDFS); acting in IKK-complex; target in NfKb-p65/p50.
  Evidence (PMID 15489227; Homo sapiens): Chromatographic fractionation of cell extracts allowed the identification of two distinct enzymatic activities phosphorylating ser-536. Peak 1 represents an unknown kinase, whereas peak 2 contained ikkalpha, ikkbeta, ikkepsilon, and tbk1. collectively, our results provide evidence for at least five kinases that converge on ser-536 of p65 and a novel function for this phosphorylation site in the recruitment of components of the basal transcriptional machinery to the interleukin-8 promoter.

PAK5 (Serine/threonine-protein kinase PAK 5) up-regulates the activity of RELA by phosphorylation.
  Evidence (PMID 29041983; Homo sapiens, breast cancer cell): PAK5-mediated phosphorylation and nuclear translocation of NF-κB-p65 promotes breast cancer cell proliferation in vitro and in vivo We characterized that PAK5 could promote the phosphorylation and the nuclear translocation of p65 subunit of nuclear factor-kappaB, and demonstrated that p65 could directly bind to the promoter of Cyclin D1

PIM (protein family: PIM1, PIM3, PIM2) up-regulates RELA by phosphorylation at Ser276 (SMQLRRPsDRELSEP).
  Evidence (PMID 19911008; Homo sapiens): In this study we show that phosphorylation of rela/p65 at ser276 prevents its degradation by ubiquitin-mediated proteolysis. importantly, we identify pim-1 as a further kinase responsible for the phosphorylation of rela/p65 at ser276.

PIM1 (Serine/threonine-protein kinase pim-1) up-regulates RELA by phosphorylation at Ser276 (SMQLRRPsDRELSEP).
  Evidence (PMID 19911008; Homo sapiens): In this study we show that phosphorylation of rela/p65 at ser276 prevents its degradation by ubiquitin-mediated proteolysis. importantly, we identify pim-1 as a further kinase responsible for the phosphorylation of rela/p65 at ser276.

PRKACA (cAMP-dependent protein kinase catalytic subunit alpha) up-regulates RELA by phosphorylation at Ser276 (SMQLRRPsDRELSEP); target in NfKb-p65/p50.
  Evidence (PMID 9660950; Homo sapiens): The transcriptional activity of nf-kappa b is stimulated upon phosphorylation of its p65 subunit on serine 276 by protein kinase a (pka).

PRKCZ (Protein kinase C zeta type) up-regulates RELA by phosphorylation at Ser311 (RTYETFKsIMKKSPF); target in NfKb-p65/p50.
  Evidence (PMID 17183360; Homo sapiens): Rela is phosphorylated at: ser276 by the catalytic subunit of protein kinase a (pkac), msk1 and msk2; at ser311 by the atypical pkczeta; at ser468 by ikkbeta, ikkepsilon and glycogen-synthase kinase-3beta (gsk3beta); at ser529 by ck2; and at ser536 by ikkbeta, ikkalfa, ikkepsilon, nf-kb activating kinase (nak, also known as tank-binding kinase-1 tbk1)) and rsk1 (also known as p90 ribosomal protein s6 kinase (p90s6k)

RPS6KA4 (Ribosomal protein S6 kinase alpha-4) up-regulates RELA by phosphorylation at Ser276 (SMQLRRPsDRELSEP); target in NfKb-p65/p50.
  Evidence (PMID 17183360; Homo sapiens): Rela is phosphorylated at: ser276 by the catalytic subunit of protein kinase a (pkac), msk1 and msk2; at ser311 by the atypical pkczeta; at ser468 by ikkbeta, ikkepsilon and glycogen-synthase kinase-3beta (gsk3beta); at ser529 by ck2; and at ser536 by ikkbeta, ikkalfa, ikkepsilon, nf-kb activating kinase (nak, also known as tank-binding kinase-1 tbk1)) and rsk1 (also known as p90 ribosomal protein s6 kinase (p90s6k) msk 1 and 2 can directly phosphorylate and activate transcription factors such as creb, atf1, the nf-kb isoform p65 and stat 1 and 3.

RPS6KA5 (Ribosomal protein S6 kinase alpha-5) up-regulates RELA by phosphorylation at Ser276 (SMQLRRPsDRELSEP); target in NfKb-p65/p50.
  Evidence (PMID 12628924; Homo sapiens): Transcriptional activation of the nf-kappab p65 subunit by mitogen- and stress-activated protein kinase-1 (msk1)mutational analysis of p65 revealed ser276 as a target for phosphorylation and transactivation in response to tnf. Moreover, we identified msk1 as a nuclear kinase for p65, since msk1 associates with p65 in a stimulus-dependent way and phosphorylates p65 at ser276.

TBK1 (Serine/threonine-protein kinase TBK1) up-regulates RELA by phosphorylation at Ser536 (SGDEDFSsIADMDFS).
  Evidence (PMID 15489227; Homo sapiens): Chromatographic fractionation of cell extracts allowed the identification of two distinct enzymatic activities phosphorylating ser-536. Peak 1 represents an unknown kinase, whereas peak 2 contained ikkalpha, ikkbeta, ikkepsilon, and tbk1. collectively, our results provide evidence for at least five kinases that converge on ser-536 of p65 and a novel function for this phosphorylation site in the recruitment of components of the basal transcriptional machinery to the interleukin-8 promoter.

NLRX1 (NLR family member X1) up-regulates the activity of RELA by relocalization (indirect).
  Evidence (PMID 18219313; Homo sapiens, HEK-293T cell): NLRX1 synergistically potentiated ROS production induced by tumour necrosis factor alpha, Shigella infection and double-stranded RNA, resulting in amplified NF-kappaB-dependent and JUN amino-terminal kinases-dependent signalling. We observed that NLRX1-positive cells showed increased p65 translocation as early as 15 min after infection, an effect that was maintained over time.

MIPOL1 (Mirror-image polydactyly gene 1 protein) down-regulates the activity of RELA (indirect).
  Evidence (PMID 31609475; Homo sapiens): In our results, we also showed that re-expression of MIPOL1 is associated with suppression phosphorylation of AKT and p65, a subunit of NF-ҡB. This suggests that MIPOL1 may inhibit invasion by suppression of phosphorylation of AKT and p65 to further inhibit the expression of MMP-9

HDAC1 (Histone deacetylase 1) down-regulates RELA by binding; target in NfKb-p65/p50.
  Evidence (PMID 17183360; Homo sapiens): Phosphorylation at thr505 by the chk1 inhibits rela transactivation and results in its increased association with hdac1.

MEN1 (Menin) down-regulates RELA by binding; target in NfKb-p65/p50.
  Evidence (PMID 11526476; Homo sapiens): Menin represses p65-mediated transcriptional activation on nf-kappab sites in a dose-dependent and specific manner.

STAT1 (Signal transducer and activator of transcription 1-alpha/beta) down-regulates RELA by binding; target in NfKb-p65/p50.
  Evidence (PMID 16481475; Homo sapiens): Acetylated stat1 is able to interact with nf-kappab p65. As a consequence, p65 dna binding, nuclear localization, and expression of anti-apoptotic nf-kappab target genes decrease.

TSC22D3 (TSC22 domain family protein 3) down-regulates the activity of RELA by binding.
  Evidence (PMID 11468175; Homo sapiens, HEK-293 cell): GILZ inhibits NF-kappaB nuclear translocation and DNA binding due to a direct protein-to-protein interaction of GILZ with the NF-kappaB subunits.

SIRT1 (NAD-dependent protein deacetylase sirtuin-1) down-regulates the activity of RELA by deacetylation at Lys310 (KRTYETFkSIMKKSP).
  Evidence (PMID 15152190; Homo sapiens, NCI-H460 cell): SIRT1 physically interacts with the RelA/p65 subunit of NF-kappaB and inhibits transcription by deacetylating RelA/p65 at lysine 310.

KDM2A (Lysine-specific demethylase 2A) down-regulates RELA by demethylation at Lys218 (EIFLLCDkVQKEDIE); target in NfKb-p65/p50.
  Evidence (PMID 20080798; Homo sapiens): Fbxl11 and nsd1 have opposite effects on nf-kb; both bind to p65 subunit after activation of nf-kb. / nsd1 activates nf-kb and reverses the inhibitory effect of fbxl11 / these data confirm that fbxl11 and nsd1 constitute an enzyme pair that methylates and demethylates p65 on k218 and 221 in response to cytokine stimulation.

RPGRIP1L (Protein fantom) down-regulates RELA by demethylation at Lys221 (LLCDKVQkEDIEVYF); target in NfKb-p65/p50.
  Evidence (PMID 20080798; Homo sapiens): Fbxl11 and nsd1 have opposite effects on nf-kb; both bind to p65 subunit after activation of nf-kb. / nsd1 activates nf-kb and reverses the inhibitory effect of fbxl11 / these data confirm that fbxl11 and nsd1 constitute an enzyme pair that methylates and demethylates p65 on k218 and 221 in response to cytokine stimulation.

PPM1A (Protein phosphatase 1A) down-regulates the activity of RELA by dephosphorylation at Ser276 (SMQLRRPsDRELSEP), Ser536 (SGDEDFSsIADMDFS).
  Evidence (PMID 23812431; Homo sapiens): 23 Here we show that PPM1A directly dephosphorylated RelA at S536 and S276, with resultant inhibition of NF-kappaB transactivation and decreased expression of target genes, notably including MCP-1 and CCL2. Taken together, these data suggest that dephosphorylation of S276 by PPM1A may contribute to inhibit RelA transcriptional activity, but the majority of PPM1A activity to inhibit RelA transcription relies on dephos phorylation of S536 of RelA. We show that PPM1A directly dephosphorylated RelA at residues S536 and S276 and selectively inhibited Nuclear factor-κB transcriptional activity, resulting in decreased expression of monocyte chemotactic protein-1/chemokine (C-C motif) ligand 2 and interleukin-6, cytokines implicated in cancer metastasis.
  Evidence (PMID 23812431; Homo sapiens): We show that PPM1A directly dephosphorylated RelA at residues S536 and S276 and selectively inhibited NF-kappaB transcriptional activity, resulting in decreased expression of monocyte chemotactic protein-1 and chemokine (C-C motif) ligand 2 and interleukin-6, cytokines implicated in cancer metastasis. 18 Wild-type, but not phosphatase-dead, PPM1A dephosphorylated the pS536 peptide with equivalent efficacy as the known RelA S536 phosphatase, Wip1 (XREF_FIG, compare lanes 4 and 7). Taken together, these data suggest that dephosphorylation of S276 by PPM1A may contribute to inhibit RelA transcriptional activity, but the majority of PPM1A activity to inhibit RelA transcription relies on dephos phorylation of S536 of RelA.

PPP2CA (Serine/threonine-protein phosphatase 2A catalytic subunit alpha isoform) down-regulates RELA by dephosphorylation; target in NfKb-p65/p50.
  Evidence (PMID 11591705; Homo sapiens, melanoma cell): Rela was dephosphorylated by a purified pp2a core enzyme, a heterodimer formed by the catalytic subunit of pp2a (pp2ac) and pr65, in a concentration-dependent manner.These data suggest that the constitutive activation of rela in melanoma cells could be due, at least in part, to the deficiency of pp2a, which exhibits decreased dephosphorylation of nf-kappa b/rela.

ATM (Serine-protein kinase ATM) down-regulates the activity of RELA by phosphorylation at Ser547 (MDFSALLsQISS).
  Evidence (PMID 24957606; Homo sapiens): Interestingly, another group has identified that in the VP-16 induced NF-κB activation, ATM binds to RelA directly and phosphorylates RelA on Ser 547, a post-translational modification that represses a subset of NF-κB-dependent genes ( xref ). Our findings that ablation of ATM reduces RelA serine 276 phosphorylation, suggests a mechanism for how ROS mediates RelA serine 276 phosphorylation in the TNF pathway (Figure -D).

PDLIM2 (PDZ and LIM domain protein 2) destabilizes RELA by polyubiquitination.
  Evidence (PMID 17468759; Homo sapiens, HEK-293 cell): Here we report that PDLIM2 negatively regulated NF-kappaB activity, acting as a nuclear ubiquitin E3 ligase targeting the p65 subunit of NF-kappaB. PDLIM2 bound to p65 and promoted p65 polyubiquitination.

HERC3 (Probable E3 ubiquitin-protein ligase HERC3) destabilizes RELA by ubiquitination.
  Evidence (PMID 26476452; Homo sapiens): Our data so far suggest that HERC3 reduces NF-kappaB transcriptional activity by binding to the proteasome and delivering RelA for degradation. We show that HERC3 mediates ubiquitination of RelA on two distinct lysine residues, K195 and K315.

MKRN2 (E3 ubiquitin-protein ligase makorin-2) destabilizes RELA by ubiquitination.
  Evidence (PMID 28378844; Homo sapiens): MKRN2 promotes p65 ubiquitination and degradation through RING finger domain.